Causal activity model. Organism: Danio rerio.

1. activity of macf1a [mutant phenotype: PMID 28880872]
   occurs in: mitochondrial cloud [PMID 28880872]; oocyte [PMID 28880872]
   part of: organelle disassembly (occurs in cell cortex; occurs in oocyte; results in disassembly of mitochondrial cloud) [PMID 28880872]

Gene products: macf1a

Model: ZDB-PUB-170908-3